Plant hormone biosynthesis in Nicotiana tabacum (Common tobacco)

Class: Plant hormone biosynthesis

Member: Salicylic acid-binding protein 2, gene SABP2 (LOC107791137), UniProt Q6RYA0, EC 3.1.1.-
  methyl salicylate + H2O => salicylate + methanol + H(+) [RHEA:33611] PMID:15668381
  Regulation: Esterase activity is down-regulated by salicylic acid (SA) or by tetraFA, a synthetic SA analog.
  Function: Required to convert methyl salicylate (MeSA) to salicylic acid (SA) as part of the signal transduction pathways that activate systemic acquired resistance in systemic tissue. MeSA is believed to be an inactive form that needs to be demethylated to exert a biological effect. Also able to catalyze the conversion of acibenzolar-S-methyl into acibenzolar to induce systemic acquired resistance.
  Evidence for the pathway: experimental (PMID:15668381)
